# DSCAML1
Type: protein
Organism: Homo sapiens
Identifier: Q8TD84
Protein name: Cell adhesion molecule DSCAML1

Targets:
1. DSCAML1 down-regulates Neurite_outgrowth (phenotype) (indirect). PMID 30745319
2. DSCAML1 down-regulates Synaptic_plasticity (phenotype) (indirect). PMID 30745321
3. DSCAML1 up-regulates the activity of AQP9 by binding. PMID 30745319
4. DSCAML1 up-regulates the activity of STAT3 by binding. PMID 30745319